XK: pathway-derived functional interactions
Reactome functional interaction network. Organism: Homo sapiens.

XK acts on [catalysis] EDN3.
XK is functionally linked, without direction, to [same complex] KEL.